cyclic ADP-beta-D-ribose (Homo sapiens): relations recorded in HumanCyc
These relations were computed from reaction records, so a cited paper may support only one of the underlying steps.

cyclic ADP-beta-D-ribose is produced from NAD(1-).
cyclic ADP-beta-D-ribose is used to produce ADP-D-ribose(2-).